Bone marrow cells
Organism: Homo sapiens
Source: Vesiclepedia, tissue

Members (8):
1. CD247, CD63, CD9, HLA-DRA, HLA-E, ITGA2B, LAMP2, TFRC